One subsystem of Published model iCB925, a genome-scale metabolic model of an organism that the file does not name: 1 reaction and 1 gene.
The model file names no subsystems; reactions are grouped by the subsystem or pathway that their identifiers have in BiGG, VMH, KEGG or MetaCyc, so a group may be only a fragment of its pathway.

1. Acylphosphatase (2), EC 3.6.1.7
   actp + h2o -> ac + h + pi  (cytoplasm)
   Genes: Cbei_4233

Subsystem: Pyruvate Met